Compound: Seneciphylline
KEGG compound C10391

Properties
- Formula: C18H23NO5
- Exact mass: 333.1576
- Mol weight: 333.38

Classification
- Phytochemical compounds > Alkaloids > Alkaloids derived from ornithine > Pyrrolizidine alkaloids

Cross-references
- CAS: 480-81-9
- PubChem: 12577
- ChEBI: 181715 9108
- KNApSAcK: C00002117
- NIKKAJI: J15.536E
